Eukaryotic initiation factor 4A-III (gene EIF4A3, UniProt P38919, HMDBP11795, locus 17q25.3); also called eIF-4A-III, eIF4A-III, ATP-dependent RNA helicase DDX48, ATP-dependent RNA helicase eIF4A-3, DEAD box protein 48, Eukaryotic initiation factor 4A-like NUK-34, Eukaryotic translation initiation factor 4A isoform 3, Nuclear matrix protein 265, NMP 265, hNMP 265

Organism: Homo sapiens
EC: 3.6.4.13
Specific function: ATP-dependent RNA helicase. Component of a splicing-dependent multiprotein exon junction complex (EJC) deposited at splice junction on mRNAs. The EJC is a dynamic structure consisting of a few core proteins and several more peripheral nuclear and cytoplasmic associated factors that join the complex only transiently either during EJC assembly or during subsequent mRNA metabolism. Core components of the EJC, that remains bound to spliced mRNAs throughout all stages of mRNA metabolism, functions to mark the position of the exon-exon junction in the mature mRNA and thereby influences downstream processes of gene expression including mRNA splicing, nuclear mRNA export, subcellular mRNA localization, translation efficiency and nonsense-mediated mRNA decay (NMD). Constitutes at least part of the platform anchoring other EJC proteins to spliced mRNAs. Its RNA-dependent ATPase and RNA-helicase activities are induced by CASC3, but abolished in presence of the MAGOH/RBM8A heterodimer, thereby trapping the ATP-bound EJC core onto spliced mRNA in a stable conformation. The inhibition of ATPase activity by the MAGOH/RBM8A heterodimer increases the RNA-binding affinity of the EJC. Involved in translational enhancement of spliced mRNAs after formation of the 80S ribosome complex. Binds spliced mRNA in sequence-independent manner, 20-24 nucleotides upstream of mRNA exon-exon junctions. Shows higher affinity for single-stranded RNA in an ATP-bound core EJC complex than after the ATP is hydrolyzed.

Associated metabolites:
Adenosine triphosphate; Water; ADP; Phosphate

Pathways:
mRNA surveillance pathway (map03015); Nucleocytoplasmic transport (map03013); Spliceosome (map03040)

Gene Ontology:
Biological process: mRNA splicing, via spliceosome; positive regulation of translation; nuclear-transcribed mRNA poly(A) tail shortening; cytokine-mediated signaling pathway; rRNA processing; negative regulation of translation; mRNA transport; nuclear-transcribed mRNA catabolic process, nonsense-mediated decay
Cellular component: cytosol; exon-exon junction complex; nuclear speck; catalytic step 2 spliceosome
Molecular function: ATP binding; poly(A) RNA binding; ATP-dependent RNA helicase activity